SDD2 (SGD:S000004678)
Organism: Saccharomyces cerevisiae S288C
Type: Gene Ontology causal activity model

Annotated activities:
- SDD2 has no recorded molecular function [no data found: GO_REF:0000015]
Other statements:
- SDD2 (located in cytoplasm) [high throughput direct assay: PMID 14562095]
- SDD2 (located in nucleus) [high throughput direct assay: PMID 14562095]